Dclk3
Organism: Mus musculus
Protein name: Serine/threonine-protein kinase DCLK3

Ligands in cell-cell communication lists:
Adm (Pro-adrenomedullin): listed by LIANA mouse consensus
Adm2 (Protein ADM2): listed by LIANA mouse consensus